Proposed lysine AAA biosynthetic pathway, aligned with the lysine DAP biosynthetic pathway, the arginine biosynthetic pathway, and corresponding portions of the tricarboxylic acid cycle
Functional and Evolutionary Relationship between Arginine Biosynthesis and Prokaryotic Lysine Biosynthesis through α-Aminoadipate. Junichi Miyazaki, et al. J Bacteriol. 2001 Sep;183(17):5067-5073. PMC95382, F1

Proposed lysine AAA biosynthetic pathway, aligned with the lysine DAP biosynthetic pathway, the arginine biosynthetic pathway, and corresponding portions of the tricarboxylic acid cycle. 1, l-Aspartate; 2, l-aspartyl-γ-phosphate; 3, l-aspartate semialdehyde; 4, l-dihydrodipicolinate; 5, l-tetrahydrodipicolinate; 6, N2-succinyl-l-2-amino-6-oxopimelate; 7, N2-succinyl-l,l-DAP; 8, l,l-DAP; 9, d,l-DAP; 10, 2-oxoglutarate; 11, homocitrate; 12, homoaconitate; 13, homoisocitrate; 14, 2-oxoadipate; 15, AAA; 16, N2-acetyl-l-aminoadipate; 17, N2-acetyl-l-aminoadipyl-δ-phosphate; 18, N2-acetyl-l-aminoadipate semialdehyde; 19, N2-acetyl-l-lysine; 20, AAA semialdehyde; 21, l-saccharopine; 22, l-lysine; 23, 2-oxaloacetate; 24, citrate; 25, aconitate; 26, isocitrate; 27, 2-oxoglutarate; 28, l-glutamate; 29, N2-acetyl-l-glutamate; 30, N2-acetyl-l-glutamyl-γ-phosphate; 31, N2-acetyl-l-glutamate semialdehyde; 32, N2-acetyl-l-ornithine; 33, l-ornithine; 34, l-arginine. CoASH, coenzyme A; Succ, succinyl moiety; Ac, acetyl moiety.
